IL1

Organism: Homo sapiens
Source: NetPath (Pathway Commons 12)

Steps (the source gives no order; links and order are inferred where one step's product is used by another):

Step 1. Transport
Moves between compartments (not named in the source): TRAF6
PMID: 11518704
Followed by: step 2

Step 2. Ubiquitination
TRAF6 -> TRAF6 {ubiquitinated lysine} [cytoplasm]

Step 3. Transport
Moves between compartments (not named in the source): RELA
PMID: 9041934, 11742864, 19042033, 19370157
Followed by: step 4

Step 4. Phosphorylation
RELA -> RELA {O-phospho-L-serine at 536} [Nucleus]

Step 5. Binding
Participants: IRAK4:MYD88:IL1R1:IL1RAP, IL1A
Where:
  IRAK4:MYD88:IL1R1:IL1RAP = complex of IRAK4, MYD88, IL1R1, IL1RAP
PMID: 17507369

Step 6. Transport
Moves between compartments (not named in the source): SOD1
PMID: 18378695

Step 7. Transport
Moves between compartments (not named in the source): MAP3K7IP2 (TAB2)
PMID: 11518704

Step 8. Transport
Moves between compartments (not named in the source): REL
PMID: 9041934

Step 9. Transport
Moves between compartments (not named in the source): NFKB1
PMID: 9041934, 11742864, 18676628, 18710704, 18276832

Step 10. Binding
Participants: NFKBIB:IKBKB:MAP3K3:NFKBIA:RELA, MAP3K2
Where:
  NFKBIB:IKBKB:MAP3K3:NFKBIA:RELA = complex of NFKBIB, IKBKB, MAP3K3, NFKBIA, RELA
PMID: 14636585

Step 11. Binding
Participants: IRAK1, PELI2
PMID: 12370331

Step 12. Binding
Participants: TRAF6:MAP3K7, MAP3K3
Where:
  TRAF6:MAP3K7 = complex of TRAF6, MAP3K7
PMID: 19843958

Step 13. Binding
Participants: TRAF6, MAP3K3
PMID: 14661019

Step 14. Binding
Participants: TAB2, TRAF6
PMID: 14633987

Step 15. Binding
Participants: TAB3, TRAF6
PMID: 14633987

Step 16. Binding
Participants: IRAK4, TRAF6
PMID: 11960013

Step 17. Binding
Participants: SIRPA, IL1RAP
PMID: 12483539

Step 18. Binding
Participants: PTPN11, SIRPA
PMID: 12483539

Step 19. Binding
Participants: PRKCZ, TRAF6
PMID: 10747026

Step 20. Binding
Participants: SQSTM1, TRAF6
PMID: 10747026

Step 21. Binding
Participants: IL1R1, IL1B
PMID: 9062193, 2946959

Step 22. Binding
Participants: ECSIT, TRAF6
PMID: 10465784

Step 23. Transport
Moves between compartments (not named in the source): MAPK14
PMID: 11121811

Step 24. Transport
Moves between compartments (not named in the source): MAPK9
PMID: 11723054, 13130464

Step 25. Transport
Moves between compartments (not named in the source): MAPK8
PMID: 11723054, 13130464

Step 26. Binding
Participants: IKBKAP (ELP1), CHUK
PMID: 10094049

Step 27. Binding
Participants: IKBKAP (ELP1), MAP3K7
PMID: 10094049

Step 28. Binding
Participants: MAP3K14:CHUK, MAP3K7
Where:
  MAP3K14:CHUK = complex of MAP3K14, CHUK
PMID: 10094049

Step 29. Binding
Participants: MAP3K7, CHUK
PMID: 10094049

Step 30. Binding
Participants: MAP3K7, MAP3K14
PMID: 10094049

Step 31. Binding
Participants: MAP3K7, TAB1:TAB2
Where:
  TAB1:TAB2 = complex of TAB1, TAB2
PMID: 12242293, 17158449, 19232515

Step 32. Binding
Participants: TAB2:TRAF6, IRAK1
Where:
  TAB2:TRAF6 = complex of TAB2, TRAF6
PMID: 12242293

Step 33. Binding
Participants: MAP3K7:TRAF6, IRAK1
Where:
  MAP3K7:TRAF6 = complex of MAP3K7, TRAF6
PMID: 12242293

Step 34. Binding
Participants: IL1R1:IRAK1, TRAF6
Where:
  IL1R1:IRAK1 = complex of IL1R1, IRAK1
PMID: 12242293

Step 35. Binding
Participants: PELI1:IRAK4:IRAK1, TRAF6
Where:
  PELI1:IRAK4:IRAK1 = complex of PELI1, IRAK4, IRAK1
PMID: 12496252

Step 36. Binding
Participants: PELI1, IRAK4
PMID: 17997719, 12496252

Step 37. Binding
Participants: PELI1, IRAK1
PMID: 12496252

Step 38. Binding
Participants: TOLLIP
PMID: 11751856

Step 39. Binding
Participants: CHUK:NFKBIB:MAP3K2:RELA:NFKBIA:IKBKB, MAP3K3
Where:
  CHUK:NFKBIB:MAP3K2:RELA:NFKBIA:IKBKB = complex of CHUK, NFKBIB, MAP3K2, RELA, NFKBIA, IKBKB
PMID: 14636585

Step 40. Binding
Participants: IL1R1:IL1RAP, TOLLIP
Where:
  IL1R1:IL1RAP = complex of IL1R1, IL1RAP
PMID: 10854325, 17113392

Step 41. Binding
Participants: IL1R1, TOLLIP
PMID: 10854325

Step 42. Binding
Participants: TOLLIP, IL1RAP
PMID: 10854325

Step 43. Binding
Participants: IRAK4, IRAK1
PMID: 11960013

Step 44. Binding
Participants: IRAK2, MYD88
PMID: 9374458

Step 45. Binding
Participants: IRAK1, MYD88
PMID: 9430229, 16024789

Step 46. Binding
Participants: IL1RAP, MYD88
PMID: 9374458

Step 47. Binding
Participants: IRAK2, TRAF6
PMID: 9374458

Step 48. Binding
Participants: IRAK1, TRAF6
PMID: 12242293, 9374458, 11518704, 16024789

Step 49. Binding
Participants: IL1RAP, IRAK1
PMID: 9426216, 9374458

Step 50. Binding
Participants: IL1R1, IRAK2
PMID: 9374458

Step 51. Transport
TRAF6:MAP3K7IP1 (TAB1):MAP3K7IP2 (TAB2):MAP3K7 [plasma membrane] -> MAP3K7IP1 (TAB1):MAP3K7IP2 (TAB2):TRAF6:MAP3K7 [cytoplasm]
Where:
  TRAF6:MAP3K7IP1 (TAB1):MAP3K7IP2 (TAB2):MAP3K7 = complex of TRAF6, MAP3K7IP1 (TAB1), MAP3K7IP2 (TAB2), MAP3K7
  MAP3K7IP1 (TAB1):MAP3K7IP2 (TAB2):TRAF6:MAP3K7 = complex of MAP3K7IP1 (TAB1), MAP3K7IP2 (TAB2), TRAF6, MAP3K7
PMID: 12242293

Step 52. Transport
Moves between compartments (not named in the source): IRAK1
PMID: 10899313

Step 53. Binding
Participants: IL1R2, IL1RN
PMID: 7878046

Step 54. Binding
Participants: IL1B, IL1R2
PMID: 7878046

Step 55. Binding
Participants: IL1A, IL1R2
PMID: 7878046

Step 56. Binding
Participants: IL1R1, IL1RN
PMID: 7589429

Step 57. Binding
Participants: IL1A, IL1R1
PMID: 2946959

Step 58. Binding
Participants: TRAF6, CHUK
PMID: 15836773

Step 59. Binding
Participants: PPP6C, MAP3K7
PMID: 17079228

Step 60. Binding
Participants: CHUK, IKBKG
PMID: 17244613

Step 61. Binding
Participants: FBXW5, MAP3K7
PMID: 19232515

Step 62. Binding
Participants: TRAF6, MAP3K7
PMID: 14633987, 19232515

Step 63. Binding
Participants: IL1R1, IRAK1
PMID: 8599092, 16024789

Step 64. Binding
Participants: IL1R1:IL1B [plasma membrane], IL1RAP
Where:
  IL1R1:IL1B = complex of IL1R1, IL1B
PMID: 7775431

Step 65. Binding
Participants: MYD88, IRAK1:IL1RAP:IL1R1 [cytoplasm]
Where:
  IRAK1:IL1RAP:IL1R1 = complex of IRAK1, IL1RAP, IL1R1
PMID: 17507369, 9430229

Step 66. Binding
Participants: PIK3R1:PIK3R2 [cytoplasm], IL1R1
Where:
  PIK3R1:PIK3R2 = complex of PIK3R1, PIK3R2
PMID: 9360994, 9821957

Step 67. Binding
Participants: RELA, NFKBIA
PMID: 10391945

Step 68. Binding
Participants: TRAF6:CHUK [cytoplasm], TAB2
Where:
  TRAF6:CHUK = complex of TRAF6, CHUK
PMID: 15836773

Step 69. Binding
Participants: IL1R1:IL1A [plasma membrane], IL1RAP
Where:
  IL1R1:IL1A = complex of IL1R1, IL1A
PMID: 7775431

Step 70. Binding
Participants: IL1R2:IL1A, IL1RAP
Where:
  IL1R2:IL1A = complex of IL1R2, IL1A
PMID: 9862719

Step 71. Transport
Moves between compartments (not named in the source): S100B
PMID: 19042033

Step 72. Binding
Participants: TAB1:MAP3K7, TRAF6
Where:
  TAB1:MAP3K7 = complex of TAB1, MAP3K7
PMID: 10094049

Step 73. Binding
Participants: MAP3K14, CHUK
PMID: 10094049

Step 74. Binding
Participants: TAB1:MAP3K7:TAB2 [Cytosol], TRAF6
Where:
  TAB1:MAP3K7:TAB2 = complex of TAB1, MAP3K7, TAB2
PMID: 12242293, 11518704

Step 75. Binding
Participants: IRAK1, SQSTM1:TRAF6
Where:
  SQSTM1:TRAF6 = complex of SQSTM1, TRAF6
PMID: 10747026

Step 76. Binding
Participants: IRAK1:TRAF6, TAB2:TAB1:MAP3K7
Where:
  IRAK1:TRAF6 = complex of IRAK1, TRAF6
  TAB2:TAB1:MAP3K7 = complex of TAB2, TAB1, MAP3K7
PMID: 12242293

Step 77. Phosphorylation
CHUK -> CHUK {phosphorylated} [cytoplasm]

Step 78. Phosphorylation
TAB2 -> TAB2 {phosphorylated}

Step 79. Phosphorylation
GSK3B -> GSK3B {phosphorylated} [cytoplasm]

Step 80. Phosphorylation
JUN -> JUN {O-phospho-L-serine at 73}

Step 81. Phosphorylation
IRAK1 -> IRAK1 {O-phospho-L-serine at 376, O-phospho-L-threonine at 387}
Enzyme or catalyst: IRAK1
PMID: 11960013, 14625308, 16024789

Step 82. Phosphorylation
MAP2K3 -> MAP2K3 {phosphorylated} [cytoplasm]

Step 83. Phosphorylation
IRAK2 -> IRAK2 {phosphorylated}
Enzyme or catalyst: IRAK1
PMID: 10383454

Step 84. Ubiquitination
MAP3K7 -> MAP3K7 {ubiquitinated lysine at 209}
Enzyme or catalyst: TRAF6
PMID: 19843958

Step 85. Phosphorylation
MAP2K6 -> MAP2K6 {phosphorylated}

Step 86. Phosphorylation
PLA2G4A -> PLA2G4A {phosphorylated} [cytoplasm]

Step 87. Phosphorylation
DOK1 -> DOK1 {O-phospho-L-serine at 439, O-phospho-L-serine at 446, O-phospho-L-serine at 443, O-phospho-L-serine at 450} [cytoplasm]
Enzyme or catalyst: IKBKB
PMID: 15574499

Step 88. Phosphorylation
MAPK14 -> MAPK14 {phosphorylated} [cytoplasm]

Step 89. Phosphorylation
IRAK4 -> IRAK4 {phosphorylated}
Enzyme or catalyst: IRAK4
PMID: 17507369

Step 90. Phosphorylation
ATF2 -> ATF2 {O-phospho-L-threonine at 71}

Step 91. Phosphorylation
TOLLIP -> TOLLIP {phosphorylated}
Enzyme or catalyst: IRAK1
PMID: 11751856

Step 92. Phosphorylation
SIRPA -> SIRPA {phosphorylated}

Step 93. Phosphorylation
IRAK2 -> IRAK2 {phosphorylated}
Enzyme or catalyst: IRAK2
PMID: 10383454

Step 94. Phosphorylation
EIF2AK3 -> EIF2AK3 {phosphorylated}

Step 95. Phosphorylation
MAP3K14 -> MAP3K14 {phosphorylated}
Enzyme or catalyst: MAP3K14
PMID: 10094049

Step 96. Phosphorylation
MAP2K4 -> MAP2K4 {phosphorylated} [cytoplasm]
Enzyme or catalyst: MAP3K2
PMID: 14734742

Step 97. Phosphorylation
MAP2K4 -> MAP2K4 {phosphorylated}

Step 98. Phosphorylation
IRAK3 -> IRAK3 {phosphorylated}
Enzyme or catalyst: IRAK1
PMID: 10383454

Step 99. Phosphorylation
MAP2K1 -> MAP2K1 {phosphorylated} [cytoplasm]

Step 100. Phosphorylation
MAPK14 -> MAPK14 {phosphorylated} [cytoplasm]

Step 101. Phosphorylation
MAPK8 -> MAPK8 {phosphorylated} [cytoplasm]

Step 102. Phosphorylation
MAP3K7 -> MAP3K7 {O-phospho-L-threonine at 187}

Step 103. Phosphorylation
JUN -> JUN {phosphorylated} [cytoplasm]

Step 104. Phosphorylation
HSPB2 -> HSPB2 {phosphorylated}

Step 105. Protein cleavage
ACAN -> ACAN

Step 106. Phosphorylation
MAPK1 -> MAPK1 {phosphorylated}

Step 107. Phosphorylation
PTPN11 -> PTPN11 {O4'-phospho-L-tyrosine at 542}

Step 108. Ubiquitination
TAB3 -> TAB3 {ubiquitinated lysine}
Enzyme or catalyst: TRAF6
PMID: 14633987

Step 109. Phosphorylation
STAT3 -> STAT3 {phosphorylated} [cytoplasm]

Step 110. Phosphorylation
TAB1 -> TAB1 {phosphorylated} [cytoplasm]

Step 111. Phosphorylation
PLCG1 -> PLCG1 {phosphorylated}

Step 112. Phosphorylation
RB1 -> RB1 {phosphorylated}

Step 113. Phosphorylation
NFKBIA -> NFKBIA {phosphorylated} [cytoplasm]

Step 114. Phosphorylation
IRAK1 -> IRAK1 {O-phospho-L-serine at 376, O-phospho-L-threonine at 387}
Enzyme or catalyst: IRAK4
PMID: 11960013, 16024789

Step 115. Ubiquitination
TRAF6 -> TRAF6 {ubiquitinated lysine}
Enzyme or catalyst: UBE2V1:UBE2N
Where:
  UBE2V1:UBE2N = complex of UBE2V1, UBE2N
PMID: 11057907, 11460167

Step 116. Phosphorylation
PELI2 -> PELI2 {phosphorylated}
Enzyme or catalyst: IRAK1
PMID: 17997719

Step 117. Phosphorylation
IKBKB -> IKBKB {phosphorylated}

Step 118. Protein cleavage
NFKBIA -> NFKBIA [cytoplasm]

Step 119. Phosphorylation
MAP3K14 -> MAP3K14 {phosphorylated}
Enzyme or catalyst: MAP3K7
PMID: 10094049

Step 120. Phosphorylation
MAP2K7 -> MAP2K7 {phosphorylated} [cytoplasm]
Enzyme or catalyst: MAP3K2
PMID: 14734742

Step 121. Phosphorylation
IRS1 -> IRS1 {O4'-phospho-L-tyrosine at 632} [cytoplasm]

Step 122. Phosphorylation
IRAK3 -> IRAK3 {phosphorylated}
Enzyme or catalyst: IRAK3
PMID: 10383454

Step 123. Phosphorylation
RELA -> RELA {O-phospho-L-serine at 468}
Enzyme or catalyst: IKBKB
PMID: 16046471

Step 124. Phosphorylation
EIF2S1 -> EIF2S1 {phosphorylated}

Step 125. Phosphorylation
AKT1 -> AKT1 {phosphorylated}

Step 126. Phosphorylation
MAPK9 -> MAPK9 {phosphorylated} [cytoplasm]

Step 127. Phosphorylation
MAP2K7 -> MAP2K7 {phosphorylated}

Step 128. Phosphorylation
MAPK3 -> MAPK3 {phosphorylated} [cytoplasm]

Step 129. Ubiquitination
TAB2 -> TAB2 {ubiquitinated lysine}
Enzyme or catalyst: TRAF6
PMID: 14633987

Step 130. Phosphorylation
MAP2K2 -> MAP2K2 {phosphorylated} [cytoplasm]

Members (69): ACAN, AKT1, ATF2, CHUK, DOK1, ECSIT, EIF2AK3, EIF2S1, ELP1, FBXW5, GSK3B, HSPB2, IKBKB, IKBKG, IL1A, IL1B, IL1R1, IL1R2, IL1RAP, IL1RN, IRAK1, IRAK2, IRAK3, IRAK4, IRS1, JUN, MAP2K1, MAP2K2, MAP2K3, MAP2K4, MAP2K6, MAP2K7, MAP3K14, MAP3K2, MAP3K3, MAP3K7, MAPK1, MAPK14, MAPK3, MAPK8, MAPK9, MYD88, NFKB1, NFKBIA, NFKBIB, PELI1, PELI2, PIK3R1, PIK3R2, PLA2G4A, PLCG1, PPP6C, PRKCZ, PTPN11, RB1, REL, RELA, S100B, SIRPA, SOD1, SQSTM1, STAT3, TAB1, TAB2, TAB3, TOLLIP, TRAF6, UBE2N, UBE2V1